Reaction: 3 hydroxy 11Z octadecenyl CoA + NAD(+) = 3 oxo 11Z octadecenyl CoA + NADH
Not balanced or not checked.
Compounds:
- 3 hydroxy 11Z octadecenyl CoA (MNXM1091847; biggM:3hvacccoa)
- NAD(+) (MNXM8; chebi:57540), C21H26N7O14P2, charge -1, SMILES NC(=O)C1=CC=C[N+]([C@@H]2O[C@H](COP(=O)([O-])OP(=O)([O-])OC[C@H]3O[C@@H](N4C=NC5=C4N=CN=C5N)[C@H](O)[C@@H]3O)[C@@H](O)[C@H]2O)=C1
- 3 oxo 11Z octadecenyl CoA (MNXM1091919; biggM:3ovacccoa)
- NADH (MNXM10; chebi:57945), C21H27N7O14P2, charge -2, SMILES NC(=O)C1=CN([C@@H]2O[C@H](COP(=O)([O-])OP(=O)([O-])OC[C@H]3O[C@@H](N4C=NC5=C4N=CN=C5N)[C@H](O)[C@@H]3O)[C@@H](O)[C@H]2O)C=CC1

The same reaction in each source database:
- BiGG: H+ + Nicotinamide adenine dinucleotide - reduced + 3 oxo  11Z  octadecenyl CoA = Nicotinamide adenine dinucleotide + 3 hydroxy  11Z  octadecenyl CoA

Names: 3 hydroxyacyl CoA dehydrogenase 3 oxo 11Z octadecenyl CoA

Source identifiers: BiGG HACD20i
MetaNetX MNXR158014
